Kinetic measurements of one enzymatic reaction
Bifidobacterium bifidum: lacto-N-biosidase (EC 3.2.1.140), lnbB (B3TLD6). Source: Development of tools to study lacto-N- biosidase: an important enzyme involved in the breakdown of human milk oligosaccharides (PMID 22514018).
  - forward direction; recombinant; 37 °C; kcat/Km(4-Methylumbelliferyl-2-acetamido-2-deoxy-3-O-(beta-D-galactopyranosyl)-beta-D-glucopyranoside) 1.1e+06 ± 2e+05 M^-1 s^-1, Km(4-Methylumbelliferyl-2-acetamido-2-deoxy-3-O-(beta-D-galactopyranosyl)-beta-D-glucopyranoside) 7.1e-05 ± 1e-05 M, concentration(unknown compound) 2.8e-06 mg/ml, kcat 78 ± 6 s^-1
  - forward direction; inhibited by 3-O-(beta-D-Galactopyranosyl)-4,6-di-O-acetyl-1,2-dideoxy-2'-methyl-alpha-D-glucopyranoso-[2,1-d]-delta2'-thiazoline; rate law Inhibition; recombinant; 37 °C; Ki(3-O-(beta-D-Galactopyranosyl)-4,6-di-O-acetyl-1,2-dideoxy-2'-methyl-alpha-D-glucopyranoso-[2,1-d]-delta2'-thiazoline) 1.25e-07 ± 8e-09 M, concentration(unknown compound) 0.0028 mg/ml
Bifidobacterium bifidum: lacto-N-biosidase (EC 3.2.1.140), lnbB (B3TLD6). Source: Gaining insight into the catalysis by GH20 lacto-N-biosidase using small molecule inhibitors and structural analysis (PMID 26312778).
  - forward direction; inhibited by 2-Acetamido-2-deoxy-3-O-(beta-D-galactopyranosyl)-D-gluconohydroxyimino-1,5-lactone; rate law Competitive inhibition; recombinant; 37 °C; concentration(unknown compound) 0.0011 mg/ml, Ki(2-Acetamido-2-deoxy-3-O-(beta-D-galactopyranosyl)-D-gluconohydroxyimino-1,5-lactone) 7.7e-06 ± 1e-07 M
  - forward direction; inhibited by O-(2-Acetamido-2-deoxy-3-O-(beta-D-galactopyranosyl)-D-glucopyranosylidene)amino N-phenyl carbamate; rate law Competitive inhibition; recombinant; 37 °C; Ki(O-(2-Acetamido-2-deoxy-3-O-(beta-D-galactopyranosyl)-D-glucopyranosylidene)amino N-phenyl carbamate) 9.1e-08 ± 3e-09 M, concentration(unknown compound) 0.0011 mg/ml
  - forward direction; inhibited by 2-Acetamido-3-O-(beta-D-galactopyranosyl)-1,5-imino-1,2,5-trideoxy-D-glucitol; rate law Competitive inhibition; recombinant; 37 °C; concentration(unknown compound) 0.0011 mg/ml, Ki(2-Acetamido-3-O-(beta-D-galactopyranosyl)-1,5-imino-1,2,5-trideoxy-D-glucitol) 8.8e-07 ± 1.2e-08 M
  - forward direction; inhibited by 6-Acetamido-6-deoxy-7-O-(beta-D-galactopyranosyl)castanospermine; rate law Competitive inhibition; recombinant; 37 °C; concentration(unknown compound) 0.0011 mg/ml, Ki(6-Acetamido-6-deoxy-7-O-(beta-D-galactopyranosyl)castanospermine) 5.2e-07 ± 7e-09 M
  - forward direction; inhibited by 8-Acetamido-8-deoxy-2-O-(beta-D-galactopyranosyl)australine; rate law Competitive inhibition; recombinant; 37 °C; concentration(unknown compound) 0.0011 mg/ml, Ki(8-Acetamido-8-deoxy-2-O-(beta-D-galactopyranosyl)australine) 5.2e-05 ± 2e-06 M

Reaction: H2O + 4-Methylumbelliferyl-2-acetamido-2-deoxy-3-O-(beta-D-galactopyranosyl)-beta-D-glucopyranoside <-> 4-Methylumbelliferone + 2-Acetamido-2-deoxy-3-O-(beta-D-galactopyranosyl)-beta-D-glucopyranoside (SABIO-RK)